MNXR99873: Sn-glycerol-3-phosphocholine transport via ABC system (periplasm)

Reaction: sn-glycerol 3-phosphocholine [side 1] + H(+) [side 1] + ADP [side 1] + phosphate [side 1] = sn-glycerol 3-phosphocholine [side 2] + ATP [side 1] + H2O [side 1]
Mass and charge balanced. Transport between compartments.

The same reaction in each source database:
- BiGG G3PCabcpp (Sn-glycerol-3-phosphocholine transport via ABC system (periplasm)): ADP C10H12N5O10P2 [cytosol] + Sn-Glycero-3-phosphocholine [cytosol] + H+ [cytosol] + Phosphate [cytosol] = ATP C10H12N5O13P3 [cytosol] + H2O H2O [cytosol] + Sn-Glycero-3-phosphocholine [periplasm]
- ModelSEED rxn08553 (sn-glycerol-3-phosphocholine transport via ABC system (periplasm); G3PCabcpp; sn-glycerol-3-phosphocholine transport via ABC system): H2O [inside] + ATP [inside] + Glycerophosphocholine [outside] = ADP [inside] + Phosphate [inside] + H+ [inside] + Glycerophosphocholine [inside]
